N-acetyl-S-(2-cyanoethyl)cysteine
Rattus norvegicus, Comparative Toxicogenomics Database, MeSH C025645

Effects on cell and tissue processes:
- [Tobacco Smoke Pollution results in increased xenobiotic metabolic process] which results in increased abundance of N-acetyl-S-(2-cyanoethyl)cysteine, in Urine (PMID 27793746, 27818348)
